Lutropin subunit beta (LHB, UniProt P01229)

Organism: Homo sapiens

Regulation:
Cyclic AMP-dependent transcription factor ATF-4 activates (+) Lutropin subunit beta
Transcription factor AP-1 activates (+) Lutropin subunit beta
Early growth response protein 1 activates (+) Lutropin subunit beta
ETS domain-containing protein Elk-1 activates (+) Lutropin subunit beta
[Cyclic AMP-dependent transcription factor ATF-4:Phosphate] activates (+) Lutropin subunit beta
[Phosphate:Early growth response protein 1:ELK1] activates (+) Lutropin subunit beta
[Phosphate:Transcription factor AP-1] activates (+) Lutropin subunit beta